MNXR130731: HIV-1 retropepsin

Reaction: Lys-Ile-Val-Lys-Cys-Phe (MNXM162852) + Leu-Cys-Gly-Lys (MNXM168208) = Lys-Ile-Val-Lys-Cys-Phe-Leu-Cys-Gly-Lys (MNXM168251) + H2O (WATER)
Not balanced or not checked.
Compounds:
- Lys-Ile-Val-Lys-Cys-Phe (MNXM162852; sabiorkM:26868)
- Leu-Cys-Gly-Lys (MNXM168208; sabiorkM:26875)
- Lys-Ile-Val-Lys-Cys-Phe-Leu-Cys-Gly-Lys (MNXM168251; sabiorkM:26876)
- H2O (WATER; mnx:WATER), H2O, charge 0, SMILES [H]O[H]
EC numbers: 3.4.23.16 (HIV-1 retropepsin)

The same reaction in each source database:
- SABIO-RK 11717: H2O + Lys-Ile-Val-Lys-Cys-Phe-Leu-Cys-Gly-Lys = Lys-Ile-Val-Lys-Cys-Phe + Leu-Cys-Gly-Lys
